LIN9: pathway-derived functional interactions
Reactome functional interaction network. Organism: Homo sapiens.

- LIN9 inhibits (-) and is acted on by [activation, inhibition] E2F1, MAX, MYC.
- LIN9 is acted on by [activation, same complex, same reaction, shared input] TFDP1, TFDP2.
- LIN9 is acted on by [catalysis] DYRK1A.
- LIN9 is functionally linked, without direction, to [same complex, same reaction, shared input] E2F4, E2F5, RBL2.
- LIN9 is functionally linked, without direction, to [same complex, shared input] FOXM1, MYBL2.
- LIN9 is functionally linked, without direction, to [same complex] LIN37, LIN52, LIN54, RBBP4.
- LIN9 is functionally linked, without direction, to [same reaction] HDAC1, RBL1.